MNXR150596: UDP-N-acetyl-D-glucosamine:protein-O-beta-N-acetyl-D-glucosaminyl transferase

Reaction: UDP + H(+) + [Protein]-3-O-(N-acetyl-D-glucosaminyl)-L-threonine = UDP-N-acetyl-alpha-D-glucosamine + [Protein]-L-threonine
Mass and charge balanced.
EC numbers: 2.4.1.255 (protein O-GlcNAc transferase)

The same reaction in each source database:
- KEGG R09677 (UDP-N-acetyl-D-glucosamine:protein-O-beta-N-acetyl-D-glucosaminyl transferase): UDP-N-acetyl-alpha-D-glucosamine + [Protein]-L-threonine <=> UDP + [Protein]-3-O-(N-acetyl-D-glucosaminyl)-L-threonine
